MNXR182558: RXN-7741.c.riceexp.Oxidized-ferredoxins_Reduced-ferredoxins

Reaction: primary fluorescent chlorophyll catabolite(2-) + Oxidized-ferredoxins = Reduced-ferredoxins + Red chlorophyll catabolite
Not balanced or not checked.
Compounds:
- primary fluorescent chlorophyll catabolite(2-) (MNXM1108264; chebi:58719), C35H38N4O7, charge -2, SMILES C=CC1=C(C)C(CC2=N/C(=C3\C4=C(C(C)=C(CC5=C(CC)C(C)=C(C=O)N5)N4)C([O-])=C3C(=O)OC)[C@@H](CCC(=O)[O-])[C@@H]2C)NC1=O
- Oxidized-ferredoxins (MNXM588581; seedM:cpd27757), Fe2S2*8, charge 6, SMILES [*][*][Fe+3]1([*][*])S[Fe+3]([*][*])([*][*])S1
- Reduced-ferredoxins (MNXM681091; seedM:cpd28082), Fe2S2*8, charge 5, SMILES [*][*][Fe+2]1([*][*])S[Fe+3]([*][*])([*][*])S1
- Red chlorophyll catabolite (MNXM736918; seedM:cpd18005), C35H37N4O7, charge -1, SMILES C=CC1=C(C)C(/C=C2\[NH+]=C(C3=C4[N-]/C(=C\C5=C(CC)C(C)=C(C=O)N5)C(C)=C4C(O)=C3C(=O)OC)[C@@H](CCC(=O)[O-])[C@@H]2C)NC1=O
EC numbers: 1.-.-.-

The same reaction in each source database:
- ModelSEED rxn38842 (RXN-7741.c.riceexp.Oxidized-ferredoxins_Reduced-ferredoxins): H+ + Red chlorophyll catabolite + Reduced-ferredoxins = Primary fluorescent chlorophyll catabolite + Oxidized-ferredoxins
